Reaction: D-ribitol-5-phosphate:NADP+ 2-oxidoreductase
KEGG reaction R01525

Equation:
D-Ribitol 5-phosphate + NADP+ <=> D-Ribulose 5-phosphate + NADPH + H+

Compounds:
* NADPH (C00005, C21H30N7O17P3)
* NADP+ (C00006, C21H29N7O17P3)
* H+ (C00080, H)
* D-Ribulose 5-phosphate (C00199, C5H11O8P)
* D-Ribitol 5-phosphate (C01068, C5H13O8P)

Substrate-product pairs:
* NADPH / NADP+ (RC00001)
* D-Ribulose 5-phosphate / D-Ribitol 5-phosphate (RC00089)

Pathways:
* Pentose and glucuronate interconversions (map00040)
* Metabolic pathways (map01100)

Enzymes:
* ribitol-5-phosphate 2-dehydrogenase (EC 1.1.1.137)
* ribitol-5-phosphate 2-dehydrogenase (NADP+) (EC 1.1.1.405)

Orthologs:
* ribitol-5-phosphate 2-dehydrogenase (NADP+) (tarJ, K05352)
* ribulose-5-phosphate 2-dehydrogenase (K21680)
* ribitol-5-phosphate 2-dehydrogenase (NADP+) / D-ribitol-5-phosphate cytidylyltransferase (bcs1, K21681)

Comment:
* NAD+ (see R01524)

Cross-references:
* RHEA: 19924
